MNXR190782: CDP-2,3-di-O-geranylgeranyl-sn-glyceroserine O-archaetidyltransferase

Reaction: CMP (MNXM1103302) + 2,3-di-O-geranylgeranyl-sn-glyceroserine (MNXM91060) = L-serine (MNXM737787) + CDP-2,3-digeranylgeranyl-sn-glycerol (MNXM90612)
Not balanced or not checked.

The same reaction in each source database:
- BiGG CDGGGSAT: CMP C9H12N3O8P + H+ + 2,3-di-O-geranylgeranyl-sn-glyceroserine = L-Serine + CDP-2,3-digeranylgeranyl-sn-glycerol
- ModelSEED rxn10458 (CDP-2,3-di-O-geranylgeranyl-sn-glyceroserine O-archaetidyltransferase; CDGGGSAT): L-Serine + CDP-2,3-digeranylgeranyl-sn-glycerol = CMP + H+ + 2,3-di-O-geranylgeranyl-sn-glyceroserine
